UMP biosynthesis via de novo pathway in Coprothermobacter proteolyticus (strain ATCC 35245 / DSM 5265 / OCM 4 / BT)

Class: Pyrimidine metabolism

Sub-pathway: (S)-dihydroorotate from bicarbonate
Step 2 of 3: Aspartate carbamoyltransferase catalytic subunit, gene pyrB (COPRO5265_1313), UniProt B5YA17, EC 2.1.3.2
  carbamoyl phosphate + L-aspartate = N-carbamoyl-L-aspartate + phosphate + H(+) [RHEA:20013]
  Function: Catalyzes the condensation of carbamoyl phosphate and aspartate to form carbamoyl aspartate and inorganic phosphate, the committed step in the de novo pyrimidine nucleotide biosynthesis pathway.
  Evidence for the pathway: by sequence model
